Organism: Homo sapiens

Regulation collected from pathway and interaction resources:
AR (Androgen receptor) regulates transcription of [this gene product] [HTRIdb; PMID 20610535]

Intercellular roles and location: ecm, ecm regulator, extracellular, receptor, secreted, secreted enzyme, secreted peptidase

Target: ADAMTS14
Identifier: Q8WXS8
Protein name: A disintegrin and metalloproteinase with thrombospondin motifs 14